sulfur assimilation in Arabidopsis thaliana
Subsystem of OptFlux repository model Arabidopsis_core_model, a genome-scale metabolic model of Arabidopsis thaliana. It holds 4 reactions and 11 genes.

1. ATP sulfurylase (ATPSL_h), EC 2.7.7.4
   Adenosine triphosphate + Sulfate => Diphosphate, Pyrophosphate + Adenosine 5-phosphosulfate  (chloroplast)
   Genes: 4*(APS1 or APS2 or APS3 or APS4)

2. APS reductase (APSR_h), EC 1.8.4.9
   Adenosine 5-phosphosulfate + 2 Glutathione => H+, proton + Adenosine 5-phosphate + Sulfite + Glutathione disulfide  (chloroplast)
   Genes: APR1 or APR2 or APR3

3. GSSG reductase (GSSGR_h), EC 1.8.1.7
   H+, proton + Nicotinamide adenine dinucleotide phosphate - reduced + Glutathione disulfide => Nicotinamide adenine dinucleotide phosphate + 2 Glutathione  (chloroplast)
   Genes: 2*(GR)

4. SO3 reductase (SO3R_h), EC 1.8.7.1
   7 H+, proton + 3 Reduced ferredoxin + Sulfite => 3 H2O, water + 3 Oxidized ferredoxin + Hydrogen sulfide  (chloroplast)
   Genes: SIR

Genes: 4*, APS1, APS2, APS3, APS4, APR1, APR2, APR3, 2*, GR, SIR